Pathway: 3-deoxy-D-manno-octulosonate biosynthesis
Organism: Acidithiobacillus ferrooxidans (strain ATCC 23270 / DSM 14882 / CIP 104768 / NCIMB 8455) (Ferrobacillus ferrooxidans (strain ATCC 23270))

Class: Carbohydrate biosynthesis

Sub-pathway: 3-deoxy-D-manno-octulosonate from D-ribulose 5-phosphate
Step 2 of 3: 2-dehydro-3-deoxyphosphooctonate aldolase, gene kdsA (AFE_0848), UniProt B7J6R3, EC 2.5.1.55
  D-arabinose 5-phosphate + phosphoenolpyruvate + H2O = 3-deoxy-alpha-D-manno-2-octulosonate-8-phosphate + phosphate [RHEA:14053]
  Location: Cytoplasm
  Evidence for the pathway: by sequence model
